Left side:
- (9Z,12Z)-octadecadienoate [linoleate]: CHEBI:30245; formula C18H31O2, charge -1; SMILES CCCCC/C=C\C/C=C\CCCCCCCC(=O)[O-]
- AH2 [hydrogen donor]: CHEBI:17499; formula H2R, charge 0; SMILES [H]*[H]
- O2 [dioxygen]: CHEBI:15379; formula O2, charge 0; SMILES O=O
Right side:
- 13-hydroxy-(9Z,11E)-octadecadienoate [13-HODE(1−)]: CHEBI:133819; formula C18H31O3, charge -1; SMILES CCCCCC(O)/C=C/C=C\CCCCCCCC(=O)[O-]
- A [hydrogen acceptor]: CHEBI:13193; formula R, charge 0; SMILES *
- H2O [water]: CHEBI:15377; formula H2O, charge 0; SMILES O
Reaction SMILES (left to right): CCCCC/C=C\C/C=C\CCCCCCCC(=O)[O-].[H]*[H].O=O>>CCCCCC(O)/C=C/C=C\CCCCCCCC(=O)[O-].*.[H]O[H]
Status: approved, chemically balanced.

Enzymes curated in Swiss-Prot (9 proteins, 9 organisms):
- Homo sapiens (Human): PTGS2, Prostaglandin G/H synthase 2 (P35354; physiological direction left-to-right; experimental; PMID:11034610, PMID:11192938, PMID:7642610)
- Bos taurus (Bovine): PTGS2, Prostaglandin G/H synthase 2 (O62698; physiological direction left-to-right; by similarity)
- Cavia porcellus (Guinea pig): PTGS2, Prostaglandin G/H synthase 2 (P70682; physiological direction left-to-right; by similarity)
- Equus caballus (Horse): PTGS2, Prostaglandin G/H synthase 2 (O19183; physiological direction left-to-right; by similarity)
- Mus musculus (Mouse): Ptgs2, Prostaglandin G/H synthase 2 (Q05769; physiological direction left-to-right; by similarity)
- Neogale vison (American mink) (Mustela vison): PTGS2, Prostaglandin G/H synthase 2 (O62725; physiological direction left-to-right; by similarity)
- Oryctolagus cuniculus (Rabbit): PTGS2, Prostaglandin G/H synthase 2 (O02768; physiological direction left-to-right; by similarity)
- Ovis aries (Sheep): PTGS2, Prostaglandin G/H synthase 2 (P79208; physiological direction left-to-right; by similarity)
- Rattus norvegicus (Rat): Ptgs2, Prostaglandin G/H synthase 2 (P35355; physiological direction left-to-right; by similarity)

Literature: PMID:11192938, PMID:11034610

These participants make up RHEA:50860: (9Z,12Z)-octadecadienoate + AH2 + O2 = 13-hydroxy-(9Z,11E)-octadecadienoate + A + H2O
General form of 2 reaction(s):
- (9Z,12Z)-octadecadienoate + AH2 + O2 = (13S)-hydroxy-(9Z,11E)-octadecadienoate + A + H2O (RHEA:75451)
- (9Z,12Z)-octadecadienoate + AH2 + O2 = (13R)-hydroxy-(9Z,11E)-octadecadienoate + A + H2O (RHEA:75455)
